EC 1.14.18.1: tyrosinase (BRENDA) (part 5 of 21)
Reaction: 2 L-dopa + O2 = 2 dopaquinone + 2 H2O

Granata, A.; Monzani, E.; Bubacco, L.; Casella, L. Mechanistic insight into the activity of tyrosinase from variable-temperature studies in an aqueous/organic solvent (2006), Chemistry, 12, 2504-2514.
Organisms: Streptomyces antibioticus
Reaction and mechanism: L-tyrosine + O2 = dopaquinone + H2O (the active site of the enzyme contains a pair of antiferromagnetically coupled Cu2+ ions in the met form, and during turnover both the reduced and the oxy forms are cyclically produced, the rate-limiting step is associated with cleavage of the peroxide O-O bond, reaction and kinetic mechanism)
Substrates and products: 4-hydroxyphenylpropionic acid + O2 -> ?; dopamine + O2 -> ?; L-DOPA + O2 -> ?; L-tyrosine methyl ester + O2 + AH2 -> L-dopa methyl ester + H2O + A; methyl 3-hydroxy-L-tyrosinate + O2 <=> ?; activity with phenolic and diphenolic substrates, also performing the reaction of tyrosinase, a ortho-hydroxylation of monophenols, EC 1.14.18.1, and the oxidation of catechols to ortho-quinones, the diphenolase activity, EC 1.10.3.1, overview; tyramine + O2 -> 4-(2-aminoethyl)cyclohexa-3,5-diene-1,2-dione + H2O
Metals and ions: Cu2+ (dependent on, type-3 copper enzyme)
Inhibitors (-): Phenylthiourea (binding and inhibition mode)
KM: kinetics, the activation free energy is dominated by the enthalpic term, the value of which lies in the relatively narrow range of 61 kJmol-1 irrespective of substrate or reaction type as monophenolase, EC 1.14.18.1, or diphenolase; 0.22 mM for 4-hydroxyphenylpropionic acid (pH 6.8, 10°C, in methanol-glycerol cryosolvent); 0.28 mM for methyl 3-hydroxy-L-tyrosinate (pH 6.8, 10°C, in methanol-glycerol cryosolvent); 0.38 mM for methyl 3-hydroxy-L-tyrosinate (pH 6.8, 25°C, in aqueous Hepes buffer); 0.4 mM for dopamine (pH 6.8, 10°C, in methanol-glycerol cryosolvent); 0.44 mM for 4-hydroxyphenylpropionic acid (pH 6.8, 25°C, in aqueous Hepes buffer); 0.51 mM for tyramine (pH 6.8, 25°C, in aqueous Hepes buffer); 0.66 mM for tyramine (pH 6.8, 10°C, in methanol-glycerol cryosolvent); 0.8 mM for L-Dopa (pH 6.8, 25°C, in aqueous Hepes buffer); 0.82 mM for methyl 3-hydroxy-L-tyrosinate (pH 6.8, 25°C, in methanol-glycerol cryosolvent); 0.93 mM for dopamine (pH 6.8, 25°C, in methanol-glycerol cryosolvent); 2.1 mM for L-Dopa (pH 6.8, 10°C, in methanol-glycerol cryosolvent); 2.1 mM for tyramine (pH 6.8, 25°C, in methanol-glycerol cryosolvent); 2.2 mM for dopamine (pH 6.8, 25°C, in aqueous Hepes buffer); 3.7 mM for L-Dopa (pH 6.8, 25°C, in methanol-glycerol cryosolvent); 6.7 mM for 4-hydroxyphenylpropionic acid (pH 6.8, 25°C, in methanol-glycerol cryosolvent)
kcat: 0.04 s-1 for L-Dopa (pH 6.8, 25°C, in methanol-glycerol cryosolvent); 1.9 s-1 for tyramine (pH 6.8, 10°C, in methanol-glycerol cryosolvent); 2.24 s-1 for methyl 3-hydroxy-L-tyrosinate (pH 6.8, 10°C, in methanolglycerol cryosolvent); 3.4 s-1 for methyl 3-hydroxy-L-tyrosinate (pH 6.8, 25°C, in aqueous buffer); 7.4 s-1 for tyramine (pH 6.8, 25°C, in methanol-glycerol cryosolvent); 8.9 s-1 for methyl 3-hydroxy-L-tyrosinate (pH 6.8, 25°C, in methanolglycerol cryosolvent); 25.9 s-1 for tyramine (pH 6.8, 25°C, in aqueous buffer); 29.9 s-1 for dopamine (pH 6.8, 10°C, in methanol-glycerol cryosolvent); 42 s-1 for L-Dopa (pH 6.8, 10°C, in methanol-glycerol cryosolvent); 43 s-1 for 4-hydroxyphenylpropionic acid (pH 6.8, 25°C, in methanol-glycerol cryosolvent); 66.7 s-1 for 4-hydroxyphenylpropionic acid (pH 6.8, 25°C, in aqueous buffer); 107.4 s-1 for L-Dopa (pH 6.8, 25°C, in aqueous buffer); 133.2 s-1 for dopamine (pH 6.8, 25°C, in methanol-glycerol cryosolvent); 141.1 s-1 for L-Dopa (pH 6.8, 25°C, in methanol-glycerol cryosolvent); 433 s-1 for dopamine (pH 6.8, 25°C, in methanol-glycerol cryosolvent); 439 s-1 for dopamine (pH 6.8, 25°C, in aqueous buffer)
pH optimum: 6.8 (assay at)
Temperature optimum: 10-25 °C (assay at)
Names used: diphenolase; cf. EC 1.10.3.1; tyrosinase

Selinheimo, E.; Saloheimo, M.; Ahola2, E.; Westerholm-Parvinen, A.; Kalkkinen, N.; Buchert, J.; Kruus, K. Production and characterization of a secreted, C-terminally processed tyrosinase from the filamentous fungus Trichoderma reesei (2006), FEBS J., 273, 4322-4335.
Organisms: Trichoderma reesei
Protein: gene tyr2
Substrates and products: 4-coumaric acid + O2 -> ?; 4-tyrosol + O2 -> ?; glycyl-glycyl-L-tyrosine + O2 -> ? (3.4fold higher activity compared to Tyr); glycyl-L-tyrosine + O2 -> ? (2.9fold higher activity compared to Tyr); L-tyrosine + O2 + AH2 -> L-dopa + H2O + A (nearly no activity with the D-isomer, 7% of the activity with the L-isomer); broad substrate specificity, overview, no or poor activity with 4-aminophenol, 3-hydroxyanthranilic acid, tyramine, 2-coumaric acid, ferulic acid, and aniline, tyrosinase is a mono-oxygenase and a bifunctional enzyme that catalyzes the o-hydroxylation of monophenols and subsequent oxidation of o-diphenols to quinones, the enzyme thus accepts monophenols and diphenols as substrates, and the monophenolase activity is the initial rate-determining reaction; phenol + O2 -> ? (low activity)
Metals and ions: Cu2+ (copper-containing metalloprotein)
Post-translational modification: glycoprotein (recombinant secreted enzyme, glycosylated at its only potential N-glycosylation site, with a glycan consisting of two N-acetylglucosamines and five mannoses, low amounts of shorter glycan forms can be detected at this site); proteolytic modification (the mature protein is processed from the C-terminus by a cleavage of a peptide fragment of about 20 kDa)
Subunits: x * 43200, recombinant enzyme, SDS-PAGE, x * 61 151, unprocessed enzyme, sequence calculation, 43 124-43 204, recombinant enzyme, mass spectrometry; N-terminal and C-terminal structural analyses by fragmentation, chromatography, MS and peptide sequencing of the purified recombinant enzyme, overview
Molecular weight: 43200 Da (x * 43200, recombinant enzyme, SDS-PAGE, x * 61 151, unprocessed enzyme, sequence calculation, 43 124-43 204, recombinant enzyme, mass spectrometry)
pH optimum: 9 (recombinant enzyme)
pH range: 6-9.5 (highest activity and stability within a neutral and alkaline pH range)
Temperature optimum: 30 °C (recombinant enzyme)
pI: 9.5 (isoelectric focusing)
pH stability: highest activity and stability within a neutral and alkaline pH range; 4 (1 h, purified recombinant enzyme, complete loss of activity); 5 (1 h, purified recombinant enzyme, loss of 50% activity); 7 (stable at)
Thermal stability: 30 °C (purified recombinant enzyme, half-life: 18 h); 40 °C (purified recombinant enzyme, half-life: 3,75 h); 50 °C (purified recombinant enzyme, half-life: 15 min)
Cloning: gene tyr2, DNA and amino acid sequence determination and analysis, overexpression in the native host under the strong cbh1 promoter, secretion of the recombinant enzyme into the culture supernatant
Purification: recombinant secreted enzyme 4.9fold from culture supernatant by gel filtration, cation exchange chromatography, and size exclusion chromatography to homogeneity
Names used: cresolase; monophenol, o-diphenol:oxygen oxidoreductase; monophenolase; tyrosinase

Xue, C.B.; Luo, W.C.; Chen, Q.X.; Wang, Q.; Ke, L.N. Enzymatic properties of phenoloxidase from Pieris rapae (Lepidoptera) larvae (2006), Insect Sci., 13, 251-256.
Organisms: Pieris rapae
Natural substrates and products: L-DOPA + O2 -> ?
Substrates and products: L-DOPA + O2 -> ? (i.e. L-3, 4-dihydroxyphenylalanine); the enzyme catalyzes the hydroxylation of monophenols to o-diphenols, monophenolase activity EC 1.14.18.1, and the oxidation of the o-diphenols to o-quinones, diphenolase activity EC 1.10.3.1, cross-reaction analysis, overview
Metals and ions: Cu2+ (a copper containing bifunctional enzyme)
Inhibitors (-): 4-dodecylresorcinol (reversible and competitive inhibition, IC50: 0.00112 mM); 4-hexylresorcinol (reversible and competitive inhibition, IC50: 0.00150 mM)
Ki: inhibition kinetics; 0.00047 mM for 4-dodecylresorcinol (pH 6.8, 37°C); 0.0005 mM for 4-hexylresorcinol (pH 6.8, 37°C)
IC50: 0.00112 mM for 4-dodecylresorcinol (reversible and competitive inhibition, IC50: 0.00112 mM); 0.0015 mM for cyclohex-2-ene-1-carbonyl-CoA (reversible and competitive inhibition, IC50: 0.00150 mM)
KM: 0.8 mM for L-Dopa (pH 6.8, 37°C)
Source tissue: larva
pH optimum: 7
Temperature optimum: 42 °C
pH stability: 6.5-7.4 (partially purified enzyme, stable at)
Thermal stability: 37 °C (partially purified enzyme, stable up to)
Application: phenoloxidase inhibitors are increasingly used in medicinal and cosmetic products
Names used: cf. EC 1.10.3.1; phenoloxidase

Orenes-Pinero, E.; Garcia-Carmona, F.; Sanchez-Ferrer, A. A kinetic study of p-cresol oxidation by quince fruit polyphenol oxidase (2005), J. Agric. Food Chem., 53, 1196-1200.
Organisms: Cydonia oblonga
Protein: var. Gigante de Vranja, quince
Substrates and products: the enzyme catalyzes the hydroxylation of monophenols to o-diphenols, monophenolase activity EC 1.14.18.1, and the oxidation of the o-diphenols to o-quinones, diphenolase activity EC 1.10.3.1, cross-reaction analysis, overview; p-cresol + O2 -> 4-methyl-o-quinone + H2O
KM: steady-state rate in monophenolase activity; 2.2 mM for p-Cresol (pH 7.0, 25°C)
Specific activity: assay optimization
Source tissue: fruit
pH optimum: 7 (assay at)
pH range: monophenolase activity pH profile
Temperature optimum: 25 °C (assay at)
Purification: partially purified in a sequential two-phase system based on Triton X-114 and PEG-8000/phosphate, followed by ammonium sulfate fractionation
Names used: cresolase; dihydroxy-L-phenylalanine:oxygen oxidoreductase; monophenolase; cf. 1.10.3.1; polyphenol oxidase; PPO

Spagna, G.; Barbagallo, R.N.; Chisari, M.; Branca, F. Characterization of a tomato polyphenol oxidase and its role in browning and lycopene content (2005), J. Agric. Food Chem., 53, 2032-2038.
Organisms: Solanum lycopersicum
Protein: var. Naomi, Pizzutello, Rosa Maletto, and PO228, physicochemical properties of the different tomato varieties, overview
Natural substrates and products: PPO activity is associated with color changes associated with browning and lycopene degradation, the commercial variety Naomi is more susceptible to enzymatic browning than the local varieties Pizzutello, Rosa Maletto and PO228, due to higher PPO activity levels, lycopene is an antioxidant agent that reconstitutes the polyphenols oxidized by the action of PPO
Substrates and products: 3,4-dihydroxyphenylacetic acid + O2 -> ?; 3,4-dihydroxyphenylacetic acid + O2 -> ? (3-methylbenzothyazolinone hydrazone, MBTH, as chromophore coupling agent); dopamine + O2 -> ?; L-DOPA + O2 -> ?
Inhibitors (-): tropolone
Specific activity: analysis of browning parameters
Source tissue: fruit
pH optimum: 4.8
pH range: 4.1-4.4 (74% and 87% of maximal activity)
Temperature optimum: 40 °C
Temperature range: 30-50 °C
Storage: 4°C, 55% of the maximum activity at this cold-storage temperature
Names used: cf. EC 1.10.3.1; polyphenol oxidase; PPO

Gandia-Herrero, F.; Nez-Atieanzar, M.J.; Cabanes, J.; Garcia-Carmona, F.; Escribano, J. Differential activation of a latent polyphenol oxidase mediated by sodium dodecyl sulfate (2005), J. Agric. Food Chem., 53, 6825-6830.
Organisms: Beta vulgaris
Substrates and products: dopamine + O2 -> ?; L-DOPA + O2 -> ?; L-tyrosine + L-dopa + O2 -> L-dopa + dopaquinone + H2O; tyramine + O2 -> ?
Activators (+): Sodium dodecyl sulfate (differential activation of the latent enzyme, 4fold for L-tyrosine and tyramine, 2fold for L-DOPA and dopamine)
KM: kinetic mechanism, general kinetic model
Localisation: membrane (bound); soluble
Source tissue: root
pH optimum: 6-6.5 (dependent on the substrate)
pH range: 3.5-7.5
Temperature optimum: 25 °C (assay at)
Names used: monophenolase; cf. EC 1.10.3.1; tyrosinase

Gandia-Herrero, F.; Escribano, J.; Garcia-Carmona, F. Characterization of the activity of tyrosinase on betaxanthins derived from (R)-amino acids (2005), J. Agric. Food Chem., 53, 9207-9212.
Organisms: Agaricus bisporus
Natural substrates and products: role of the enzyme in the biosynthetic scheme of betalains, overview
Substrates and products: (R)-dopaxanthin + dehydroascorbic acid + O2 -> (R)-dopaxanthin quinone + L-ascorbic acid + H2O ((R)-dopaxanthin is a pigment, the reaction rate on the (R)-isomer of dopaxanthin is 1.9fold lower than that for the (S)-isomer; product: quantitative product analysis); (R)-tyrosine-betaxanthin + L-DOPA + O2 -> (R)-dopaxanthin + dopaquinone + H2O (i.e. (R)-portulacaxanthin II, the activity of the enzyme is not restricted to betaxanthins derived from (S)-amino acids; product: (R)-dopaxanthin is a pigment, quantitative product analysis); streospecificity, and monophenolase and diphenolase activities and specificities dependent on conditions, overview
Metals and ions: Cu2+ (copper-containing enzyme)
Source tissue: commercial preparation
pH optimum: 6 (assay at)
Temperature optimum: 25 °C (assay at)
Application: tyrosinase is an important enzyme in the food industry because during the processing of fruits and vegetables any wounding may cause cell disruption and lead to quinone formation, the enzymatic browning implies a considerable economic loss in the commercial production of fruits and vegetables, the appearance of food and beverages may be affected, as may the taste and its nutritional value, often decreasing the quality of the final product
Names used: monophenol, o-diphenol:oxygen oxidoreductase; monophenolase; cf. EC 1.10.3.1; tyrosinase

Olianas, A.; Sanjust, E.; Pellegrini, M.; Rescigno, A. Tyrosinase activity and hemocyanin in the hemolymph of the slipper lobster Scyllarides latus (2005), J. Comp. Physiol. B, 175, 405-411.
Organisms: Scyllarides latus
Protein: mediterranean slipper lobster
Substrates and products: the purified tyrosinase from hemolymph shows both monophenolase, EC 1.14.18.1, and diphenolase, EC 1.10.3.1, activity and therefore it can be defined as a true tyrosinase, the purified hemocynin does not show any tyrosinase activity
Metals and ions: Cu2+
Source tissue: hemolymph
Subunits: hexamer (6 * 78000, SDS-PAGE)
Molecular weight: 78000 Da (6 * 78000, SDS-PAGE); 440000 Da (gel filtration)
pH optimum: 6.5 (assay at)
Temperature optimum: 25 °C (assay at)
Purification: native tyrosinase from hemolymph to homogeneity by anion exchange and hydrophobic interaction chromatography
Names used: monophenol: dioxygen oxidoreductases, hydroxylating; cf. EC 1.10.3.1; phenoloxidase; TY; tyrosinase

Guelcin, I.; Kuefrevioglu, O.I.; Oktay, M. Purification and characterization of polyphenol oxidase from nettle (Urtica dioica L.) and inhibitory effects of some chemicals on enzyme activity (2005), J. Enzyme Inhib. Med. Chem., 20, 297-302.
Organisms: Urtica dioica
Protein: two isozymes
Substrates and products: 4-cresol + O2 -> ?; L-tyrosine + L-dopa + O2 -> L-dopa + dopaquinone + H2O (high activity, best substrate); substrate specificity, overview, activity with phenolic and diphenolic substrates, also performing the reaction of tyrosinase, a ortho-hydroxylation of monophenols, EC 1.14.18.1, and the oxidation of catechols to ortho-quinones, the diphenolase activity, EC 1.10.3.1, overview; trans-cinnamic acid + O2 -> ?
Inhibitors (-): 2-mercaptoethanol (competitive); benzoic acid (noncompetitive); glutathione (competitive); L-ascorbic acid (competitive); L-cysteine chloride (competitive); salicylic acid (uncompetitive); Sodium azide (noncompetitive); Sodium cyanide (noncompetitive); Sodium diethyl dithiocarbamate (cstrong competitive inhibitor); Sodium metabisulfite (competitive); Thiourea (competitive)
Ki: 0.00000179 mM for Sodium diethyl dithiocarbamate (pH 6.5, 35°C, versus L-tyrosine); 0.00137 mM for L-cysteine chloride (pH 6.5, 35°C, versus L-tyrosine); 0.0131 mM for benzoic acid (pH 6.5, 35°C); 0.0164 mM for Sodium metabisulfite (pH 6.5, 35°C, versus L-tyrosine); 0.0168 mM for L-ascorbic acid (pH 6.5, 35°C, versus L-tyrosine); 0.074 mM for Sodium cyanide (pH 6.5, 35°C); 0.084 mM for 2-mercaptoethanol (pH 6.5, 35°C, versus L-tyrosine); 0.213 mM for Thiourea (pH 6.5, 35°C, versus L-tyrosine); 0.25 mM for Sodium azide (pH 6.5, 35°C); 0.67 mM for salicylic acid (pH 6.5, 35°C)
KM: 0.54 mM for trans-cinnamic acid (pH 3.5, 25°C); 0.79 mM for L-tyrosine (pH 4.5, 25°C); 21.4 mM for L-Dopa (pH 3.5, 25°C)
Specific activity: 42.57 µmol/min/mg (purified enzyme)
pH optimum: 3.5-4.5 (dependent on the substrate, overview)
pH range: 3-5.5
Temperature optimum: 30-65 °C (dependent on the substrate, overview)
Temperature range: 5-80 °C
Thermal stability: 80 °C (purified enzyme, complete inactivation within 3 min)
Purification: native enzyme 17.8fold by (NH4)2SO4 precipitation, dialysis, and ion exchange chromatography
Names used: cf. EC 1.10.3.1; polyphenol oxidase; PPO

Benjakul, S.; Visessanguan, W.; Tanaka, M. Properties of phenoloxidase isolated from the cephalothorax of kuruma prawn (Penaeus japonicus). (2005), J. Food Biochem., 29, 470-485.
Organisms: Penaeus japonicus
Substrates and products: L-DOPA + O2 -> ?
Metals and ions: Cu2+ (a copper-containing enzyme); the partially purified active enzyme is not affected by copper acetate, SDS, methanol, and trypsin
Activators (+): methanol (the enzyme has an inactive proenzyme form which is activated by SDS and methanol, but not by trypsin, the partially purified active enzyme is not affected by copper acetate, SDS, methanol, and trypsin); SDS (the enzyme has an inactive proenzyme form which is activated by SDS and methanol, but not by trypsin, the partially purified active enzyme is not affected by copper acetate, SDS, methanol, and trypsin)
Inhibitors (-): Cu2+ (at 5-10 mM); L-cysteine (slight inhibition at 10 mM); Phenylthiourea
Source tissue: cephalothorax (in the carapace, in the caudal zone and in the cuticle of the abdomen, mainly where the cuticle segments are joined and where the cuticle is connected to the pleopods); hemocyte
Molecular weight: 160000 Da (native PAGE, staining with L-beta-(3,4-dihydroxylphenyl)alanine)
pH optimum: 6.5
pH range: 4-10 (activity range)
Temperature optimum: 35 °C
Temperature range: 20-60 °C (activity range)
pH stability: 3-10 (partially purified enzyme, stable, 90% of maximal activity within this range)
Thermal stability: 40 °C (30 min, partially purified enzyme, completely stable); 50 °C (30 min, partially purified enzyme, slight loss in activity); 60 °C (30 min, partially purified enzyme, 22% remaining activity); 70-80 °C (30 min, partially purified enzyme, complete inactivation)
Purification: native active enzyme partially, 19.4fold from cephalothorax, by ammonium sulfate fractionation and acetone precipitation
Names used: phenoloxidase; PO

Okombi, S.; Rival, D.; Bonnet,S.; Mariotte,A.M.; Perrier,E.; Boumendjel, A. Discovery of benzylidenebenzofuran-3(2H)-one (aurones) as inhibitors of tyrosinase derived from human melanocytes (2006), J. Med. Chem., 49, 329-333.
Organisms: Homo sapiens
Natural substrates and products: L-tyrosine + L-dopa + O2 -> L-dopa + dopaquinone + H2O
Metals and ions: Cu2+ (copper-containing enzyme)
Inhibitors (-): (Z)-2-(4-hydroxybenzylidene)-4-hydroxybenzofuran-3(2H)-one (71% inhibition at 0.1 mM); (Z)-2-(4-hydroxybenzylidene)-6-hydroxybenzofuran-3(2H)-one (69% inhibition at 0.1 mM); (Z)-2-(4-hydroxybenzylidene)benzofuran-3(2H)-one (39% inhibition at 0.1 mM); (Z)-4,6-dihydroxy-2-(4-hydroxybenzylidene)benzofuran-3(2H)-one; (Z)-4,6-dihydroxy-2-(4-methoxybenzylidene)benzofuran-3(2H)-one (11% inhibition at 0.1 mM); 4,6,4'-trihydroxyaurone (75% inhibition at 0.1 mM); arbutin; benzylidenebenzofuran-3(2H)-one; flavone; kojic acid (20% inhibition at 7 mM); inhibitory potency of different aurones, no inhibition by apigenin, (Z)-2-benzylidene-6-hydroxybenzofuran-3(2H)-one, (Z)-2-(4-ethylbenzylidene)-6-hydroxybenzofuran-3(2H)-one, (Z)-benzylidene-4,6-dihydroxybenzofuran-3(2H)-one, (Z)-4,6-dihydroxy-2-(4-ethylbenzylidene)benzofuran-3(2H)-one, (Z)-4,6-dihydroxy-2-(2-ethylbenzylidene)benzofuran-3(2H)-one, (Z)-4,6-dihydroxy-2-(2-hydroxybenzylidene)benzofuran-3(2H)-one, (Z)-4,6-dihydroxy-2-(4-ethyloxybenzylidene)benzofuran-3(2H)-one, (Z)-2-(4-tert-butylbenzylidene)-4,6-dihydroxybenzofuran-3(2H)-one, (Z)-4,6-dihydroxy-2-(4-propylbenzylidene)benzofuran-3(2H)-one, and (Z)-4,6-dihydroxy-2-(4-hydroxy-3-methoxybenzylidene)benzofuran-3(2H)-one, overview, cytotoxic effects on melanocytes depend on the skin color type of the origin, overview
Ki: 0.0317 mM for (Z)-2-(4-hydroxybenzylidene)-4-hydroxybenzofuran-3(2H)-one; 0.038 mM for (Z)-4,6-dihydroxy-2-(4-hydroxybenzylidene)benzofuran-3(2H)-one; 0.0384 mM for (Z)-2-(4-hydroxybenzylidene)-6-hydroxybenzofuran-3(2H)-one
Source tissue: melanocyte (from subjects of different skin color, overview)
Names used: tyrosinase

Garcia-Molina, F.; Penalver, M.J.; Fenoll, L.G.; Rodriguez-Lopez, J.N.; Varon, R.; Gracia-Canovas, F.; Tudela, J. Kinetic study of monophenol and o-diphenol binding to oxytyrosinase (2005), J. Mol. Catal. B, 32, 185-192.
Organisms: Agaricus bisporus, Neurospora crassa, Streptomyces antibioticus, Streptomyces glaucescens
Substrates and products: 3-fluorophenol + O2 -> ? [Streptomyces antibioticus]; 3-hydroxybenzyl alcohol + O2 -> ? [Agaricus bisporus]; 3-methoxyphenol + O2 -> ? [Agaricus bisporus]; 4-ethoxyphenol + O2 -> ? [Agaricus bisporus]; 4-fluorophenol + O2 -> ? [Streptomyces antibioticus]; 4-hydroxybenzyl alcohol + O2 -> ? [Agaricus bisporus]; 4-hydroxyphenyl acetic acid + O2 -> ? [Neurospora crassa, Agaricus bisporus, Streptomyces glaucescens]; 4-hydroxyphenyl propionic acid + O2 -> ? [Agaricus bisporus, Streptomyces glaucescens]; 4-methoxyphenol + O2 -> ? [Agaricus bisporus]; D-tyrosine + L-dopa + O2 -> D-dopa + dopaquinone + H2O [Neurospora crassa, Agaricus bisporus]; DL-2-methyltyrosine + O2 -> ? [Agaricus bisporus]; L-tyrosine + L-dopa + O2 -> L-dopa + dopaquinone + H2O [Neurospora crassa, Agaricus bisporus, Streptomyces glaucescens]; L-tyrosine methyl ester + O2 -> ? [Agaricus bisporus, Streptomyces glaucescens]; the enzyme catalyzes the hydroxylation of monophenols to o-diphenols, monophenolase activity EC 1.14.18.1, and the oxidation of the o-diphenols to o-quinones, diphenolase activity EC 1.10.3.1, cross-reaction analysis, overview [Neurospora crassa, Agaricus bisporus, Streptomyces glaucescens, Streptomyces antibioticus]; phenol + O2 -> ? [Agaricus bisporus]; tyramine + O2 -> ? [Neurospora crassa, Agaricus bisporus]
KM: detailed kinetics, overview [Neurospora crassa, Agaricus bisporus, Streptomyces glaucescens, Streptomyces antibioticus]; 0.08 mM for 4-methoxyphenol [Agaricus bisporus]; 0.17 mM for 4-ethoxyphenol [Agaricus bisporus]; 0.18 mM for 4-hydroxyphenyl acetic acid [Neurospora crassa]; 0.21 mM for L-Tyr [Agaricus bisporus]; 0.32 mM for D-Tyr [Neurospora crassa]; 0.38 mM for L-tyrosine methyl ester [Agaricus bisporus]; 0.41 mM for L-tyrosine [Streptomyces glaucescens]; 0.44 mM for 4-hydroxyphenyl propionic acid [Agaricus bisporus]; 0.48 mM for 4-hydroxyphenyl propionic acid [Streptomyces glaucescens]; 0.51 mM for tyramine [Agaricus bisporus]; 0.59 mM for L-Tyr [Neurospora crassa]; 0.67 mM for tyramine [Neurospora crassa]; 0.7 mM for phenol [Agaricus bisporus]; 1.1 mM for 4-Hydroxybenzyl alcohol [Agaricus bisporus]; 1.16 mM for 4-hydroxyphenyl acetic acid [Streptomyces glaucescens]; 1.2 mM for DL-2-methyltyrosine [Agaricus bisporus]; 1.66 mM for L-tyrosine methyl ester [Streptomyces glaucescens]; 1.86 mM for D-Tyr [Agaricus bisporus]; 1.91 mM for 4-hydroxyphenyl acetic acid [Agaricus bisporus]; 2.9 mM for 4-Fluorophenol [Streptomyces antibioticus]; 5.4 mM for 3-methoxyphenol [Agaricus bisporus]; 6.9 mM for 3-Fluorophenol [Streptomyces antibioticus]; 10.1 mM for 3-Hydroxybenzyl alcohol [Agaricus bisporus]
kcat: 0.6 s-1 for DL-2-methyltyrosine [Agaricus bisporus]; 3 s-1 for 3-Fluorophenol [Streptomyces antibioticus]; 3.4 s-1 for L-tyrosine methyl ester [Agaricus bisporus]; 7.9 s-1 for L-Tyr [Agaricus bisporus]; 8 s-1 for D-Tyr [Agaricus bisporus]; 10.5 s-1 for 4-Fluorophenol [Streptomyces antibioticus]; 12.1 s-1 for 3-Hydroxybenzyl alcohol [Agaricus bisporus]; 12.7 s-1 for phenol [Agaricus bisporus]; 13.2 s-1 for L-tyrosine [Streptomyces glaucescens]; 20-50 s-1 for 4-Hydroxybenzyl alcohol [Agaricus bisporus]; 25.9 s-1 for tyramine [Agaricus bisporus]; 44.3 s-1 for 4-hydroxyphenyl acetic acid [Agaricus bisporus]; 46.8 s-1 for 3-methoxyphenol [Agaricus bisporus]; 48.8 s-1 for 4-hydroxyphenyl acetic acid [Streptomyces glaucescens]; 66.7 s-1 for 4-hydroxyphenyl propionic acid [Agaricus bisporus]; 88.2 s-1 for 4-Hydroxybenzyl alcohol [Agaricus bisporus]; 132 s-1 for 4-ethoxyphenol [Agaricus bisporus]; 134 s-1 for 4-hydroxyphenyl propionic acid [Streptomyces glaucescens]; 160 s-1 for tyramine [Neurospora crassa]; 160 s-1 for D-Tyr [Neurospora crassa]; 184 s-1 for 4-methoxyphenol [Agaricus bisporus]; 235 s-1 for L-tyrosine methyl ester [Streptomyces glaucescens]; 250 s-1 for 4-hydroxyphenyl acetic acid [Neurospora crassa]; 320 s-1 for L-Tyr [Neurospora crassa]
Names used: monophenolase [Neurospora crassa, Agaricus bisporus, Streptomyces glaucescens, Streptomyces antibioticus]; cf. EC 1.10.3.1 [Neurospora crassa, Agaricus bisporus, Streptomyces glaucescens, Streptomyces antibioticus]; tyrosinase [Neurospora crassa, Agaricus bisporus, Streptomyces glaucescens, Streptomyces antibioticus]

Sabudak, T.; Khan, M.T.H.; Choudhury, M.I.; Oksuz, S. Potent tyrosinase inhibitors from Trifolium balansae (2006), Nat. Prod. Res., 20, 665-670.
Organisms: Agaricus bisporus
Substrates and products: L-dopa + 1/2 O2 -> L-dopaquinone + H2O
Metals and ions: Cu2+ (copper-containing enzyme)
Inhibitors (-): campestrol (isolated from Trifolium balansae, NMR structure identification, IC50: 0.00890 mM); kojic acid (IC50: 0.01667 mM); L-mimosine (IC50: 0.00368 mM); no inhibition by phythyl-1-hexanoate and pentacosanol, both isolated and identified from Trifolium balansae; stigmast-5-ene-3beta,26-diol (isolated from Trifolium balansae, NMR structure identification, IC50: 0.00239 mM); stigmast-5-ene-3beta-ol (isolated from Trifolium balansae, NMR structure identification, IC50: 0.00525 mM)
IC50: 0.00239 mM for stigmast-5-ene-3beta,26-diol (isolated from Trifolium balansae, NMR structure identification, IC50: 0.00239 mM); 0.00368 mM for L-mimosine (IC50: 0.00368 mM); 0.00525 mM for stigmast-5-ene-3beta-ol (isolated from Trifolium balansae, NMR structure identification, IC50: 0.00525 mM); 0.0089 mM for campestrol (isolated from Trifolium balansae, NMR structure identification, IC50: 0.00890 mM); 0.01667 mM for kojic acid (IC50: 0.01667 mM)
Source tissue: commercial preparation
pH optimum: 6.8 (assay at)
Temperature optimum: 25 °C (assay at)
Names used: catecholase; cf. EC 1.10.3.1; tyrosinase

Aclecio Melo, G.; Massao Shimizu, M.; Mazzafera, P. Polyphenoloxidase activity in coffee leaves and its role in resistance against the coffee leaf miner and coffee leaf rust (2006), Phytochemistry, 67, 277-285.
Organisms: Coffea arabica, Coffea guarini, Coffea kapakata, Coffea liberica var. dewevrei, Coffea stenophylla
Protein: cv. H1023 [Coffea arabica]
Natural substrates and products: mechanical damage by Hemileia vastatrix fungus, the causal agent of the leaf orange rust disease, inoculation and Leucoptera coffeella, the coffee leaf miner, infestation caused different responses in PPO activity in different Coffea species, level of damage or resistance, overview [Coffea arabica, Coffea stenophylla, Coffea guarini, Coffea liberica var. dewevrei, Coffea kapakata]
Substrates and products: cumaric acid + O2 -> ? [Coffea stenophylla, Coffea guarini, Coffea liberica var. dewevrei]; hydroxyquinone + O2 -> ? [Coffea arabica, Coffea liberica var. dewevrei]; L-3-hydroxytyrosine + L-dopa + O2 -> ? [Coffea arabica, Coffea stenophylla, Coffea guarini, Coffea liberica var. dewevrei, Coffea kapakata]; L-tyrosine + L-dopa + O2 -> L-dopa + dopaquinone + H2O [Coffea guarini, Coffea liberica var. dewevrei, Coffea kapakata]; substrate specificity, overview, the enzyme catalyzes the hydroxylation of monophenols to o-diphenols, monophenolase activity EC 1.14.18.1, and the oxidation of the o-diphenols to o-quinones, diphenolase activity EC 1.10.3.1, cross-reaction analysis, overview [Coffea arabica, Coffea stenophylla, Coffea guarini, Coffea liberica var. dewevrei, Coffea kapakata]
Specific activity: 0.0004 µmol/min/mg (substrate coumaric acid, leaf enzyme extract) [Coffea liberica var. dewevrei]; 0.0004 µmol/min/mg (substrate hydroxyquinone, leaf enzyme extract) [Coffea liberica var. dewevrei]; 0.0006 µmol/min/mg (substrate coumaric acid, leaf enzyme extract) [Coffea stenophylla, Coffea guarini]; 0.0006 µmol/min/mg (substrate tyrosine, leaf enzyme extract) [Coffea liberica var. dewevrei]; 0.00072 µmol/min/mg (substrate 3-hydroxytyrosine or hydroxyquinone, leaf enzyme extract) [Coffea arabica]; 0.00084 µmol/min/mg (substrate tyrosine, leaf enzyme extract) [Coffea kapakata]; 0.001 µmol/min/mg (substrate tyrosine, leaf enzyme extract) [Coffea guarini]; 0.002 µmol/min/mg (substrate 3-hydroxytyrosine, leaf enzyme extract) [Coffea stenophylla, Coffea kapakata]; 0.003 µmol/min/mg (substrate 3-hydroxytyrosine, leaf enzyme extract) [Coffea guarini]; 0.004 µmol/min/mg (substrate 3-hydroxytyrosine, leaf enzyme extract) [Coffea liberica var. dewevrei]
Source tissue: leaf [Coffea arabica, Coffea stenophylla, Coffea guarini, Coffea liberica var. dewevrei, Coffea kapakata]
Names used: cf. EC 1.10.3.1 [Coffea arabica, Coffea stenophylla, Coffea guarini, Coffea liberica var. dewevrei, Coffea kapakata]; polyphenoloxidase [Coffea arabica, Coffea stenophylla, Coffea guarini, Coffea liberica var. dewevrei, Coffea kapakata]; PPO [Coffea arabica, Coffea stenophylla, Coffea guarini, Coffea liberica var. dewevrei, Coffea kapakata]

Wuyts, N.; De Waele, D.; Swennen, R. Extraction and partial characterization of polyphenol oxidase from banana (Musa acuminata Grande naine) roots (2006), Plant Physiol. Biochem., 44, 308-314.
Organisms: Musa acuminata
Natural substrates and products: the enzyme plays a role in enzymatic browning, rapid discolouration of leaf, stem and root tissue after injury and strong pigmentation of tissue extracts, PPO and phenolic compounds could be an important part of the plants defence system against pests and diseases, including root parasitic nematodes, e.g. Radopholus similis
Substrates and products: 4-cresol + O2 -> ? (root and pulp enzyme); no activity with L-tyrosine by the root and the pulp enzyme, the enzyme catalyzes the hydroxylation of monophenols to o-diphenols, monophenolase activity EC 1.14.18.1, and the oxidation of the o-diphenols to o-quinones, diphenolase activity EC 1.10.3.1, cross-reaction analysis, overview
Inhibitors (-): dithiothreitol (strong inhibition); Sodium metabisulfite (strong inhibition)
KM: no Michaelis-Menten kinetics
Source tissue: fruit (pulp and peel); leaf; tissue distribution, overview; pulp; root; stem
pH optimum: 6.5 (assay at)
Temperature optimum: 25 °C (assay at)
Purification: optimization of enzyme extraction from roots, best using 0.2 M phosphate buffer at pH 7.0 with 5% insoluble polyvinylpyrrolidone and 0.25% Triton X-100, overview
Names used: cresolase; cf. EC 1.10.3.1; polyphenol oxidase; PPO

Saboury, A.A.; Alijanianzadeh, M.; Mansoori-Torshizi, H. The role of alkyl chain length in the inhibitory effect n-alkyl xanthates on mushroom tyrosinase activities (2007), Acta Biochim. Pol., 54, 183-191.
Organisms: Agaricus bisporus
Substrates and products: 4-[(4-methylphenyl)azo]-1,2-benzendiol + 1/2 O2 -> 4-[(E)-(4-methylphenyl)diazenyl]cyclohexa-3,5-diene-1,2-dione + H2O (synthetic substrate); 4-[(4-methylphenyl)azo]-phenol + O2 + AH2 -> 4-[(4-methylbenzo)azo]-1,2-benzendiol + H2O + A (synthetic substrate)
Inhibitors (-): butylxanthate sodium salt (sodium salt of n-alkyl xanthate compound, competitive inhibition for the cresolase activity, competitive inhibition for the catecholase activity); ethylxanthate sodium salt (sodium salt of n-alkyl xanthate compound, uncompetitive inhibition for the cresolase activity, mixed inhibition for the catecholase activity); hexylxanthate sodium salt (sodium salt of n-alkyl xanthate compound, competitive inhibition for the cresolase activity, competitive inhibition for the catecholase activity); propylxanthate sodium salt (sodium salt of n-alkyl xanthate compound, uncompetitive inhibition for the cresolase activity, mixed inhibition for the catecholase activity)
Ki: 0.0014 mM for ethylxanthate sodium salt (for the catecholase activity); 0.005 mM for propylxanthate sodium salt (for the catecholase activity); 0.005 mM for hexylxanthate sodium salt (for the cresolase activity); 0.008 mM for butylxanthate sodium salt (for the cresolase activity); 0.011 mM for propylxanthate sodium salt (for the cresolase activity); 0.013 mM for butylxanthate sodium salt (for the catecholase activity); 0.0138 mM for ethylxanthate sodium salt (for the cresolase activity); 0.025 mM for hexylxanthate sodium salt (for the catecholase activity)
Specific activity: 3400 µmol/min/mg
Source tissue: commercial preparation
pH optimum: 6.8 (assay at)
Temperature optimum: 20 °C (assay at)
Names used: polyphenol oxidase (catalyzes both the hydroxylation of monophenols to diphenols and the oxidation of o-diphenols to o-quinones); tyrosinase